Olfr784 (MGI:MGI:3030618)
Organism: Mus musculus
Type: Gene Ontology causal activity model

Annotated activities:
- Or6c208 acts causally upstream of or within sensory perception of smell [sequence alignment: PMID 14611657]
- Or6c208 acts causally upstream of or within G protein-coupled receptor signaling pathway [sequence alignment: PMID 14611657]
- Or6c208 has olfactory receptor activity [sequence alignment: PMID 14611657]
Other statements:
- Or6c208 (located in membrane) [sequence alignment: PMID 14611657]